Reaction: N-Acetyl-L-mannosamine + pyruvate = N-Acetyl-L-neuraminate
Not balanced or not checked.
Compounds:
- N-Acetyl-L-mannosamine (MNXM1371307; sabiorkM:22758), C8H15NO6, charge 0, SMILES CC(O)=N[C@@H](C=O)[C@H](O)[C@@H](O)[C@@H](O)CO
- pyruvate (MNXM23; chebi:15361), C3H3O3, charge -1, SMILES CC(=O)C(=O)[O-]
- N-Acetyl-L-neuraminate (MNXM168469; sabiorkM:22757)

The same reaction in each source database:
- SABIO-RK: N-Acetyl-L-neuraminate = Pyruvate + N-Acetyl-L-mannosamine

Names: N-acetylneuraminate lyase
EC numbers: 4.1.3.3 (N-acetylneuraminate lyase)
Source identifiers: SABIO-RK 7667
MetaNetX MNXR133420
